MNXR190335: fumitremorgin B,2-oxoglutarate:oxygen oxidoreductase (verruculogen-forming)

Reaction: AH2 (MNXM1102421) + 2-oxoglutarate (MNXM1368744) + 2 O2 (MNXM735438) + fumitremorgin B (MNXM737933) = CO2 (MNXM13) + succinate (MNXM25) + A (MNXM35) + verruculogen (MNXM88821) + H2O (WATER)
Not balanced or not checked.
Compounds:
- AH2 (MNXM1102421; seedM:cpd11610)
- 2-oxoglutarate (MNXM1368744; chebi:16810), C5H4O5, charge -2, SMILES O=C([O-])CCC(=O)C(=O)[O-]
- O2 (MNXM735438; chebi:15379), O2, charge 0, SMILES O=O
- fumitremorgin B (MNXM737933; chebi:64531), C27H33N3O5, charge 0, SMILES COC1=CC=C2C(=C1)N(CC=C(C)C)C1=C2[C@H](O)[C@@]2(O)C(=O)N3CCC[C@H]3C(=O)N2[C@H]1C=C(C)C
- CO2 (MNXM13; chebi:16526), CO2, charge 0, SMILES O=C=O
- succinate (MNXM25; chebi:30031), C4H4O4, charge -2, SMILES O=C([O-])CCC(=O)[O-]
- A (MNXM35; chebi:13193), H4*, charge 0, SMILES [H][*]([H])([H])[H]
- verruculogen (MNXM88821; chebi:72765), C27H33N3O7, charge 0, SMILES COC1=CC2=C(C=C1)C1=C3[C@H](CC(C)(C)OO[C@H](C=C(C)C)N23)N2C(=O)[C@@H]3CCCN3C(=O)[C@]2(O)[C@H]1O
- H2O (WATER; mnx:WATER), H2O, charge 0, SMILES [H]O[H]
EC numbers: 1.14.11.38 (verruculogen synthase)

The same reaction in each source database:
- ModelSEED rxn40242 (fumitremorgin B,2-oxoglutarate:oxygen oxidoreductase (verruculogen-forming)): 2 O2 + 2-Oxoglutarate + AH2 + Fumitremorgin B = H2O + CO2 + Succinate + A + Verruculogen
